Chorismate biosynthesis in Lysinibacillus sphaericus (strain C3-41)

Class: Metabolic intermediate biosynthesis

Sub-pathway: chorismate from D-erythrose 4-phosphate and phosphoenolpyruvate
Step 2 of 7: 3-dehydroquinate synthase, gene aroB (Bsph_1961), UniProt B1HTD2, EC 4.2.3.4
  7-phospho-2-dehydro-3-deoxy-D-arabino-heptonate = 3-dehydroquinate + phosphate [RHEA:21968]
  Cofactors: Co(2+), Zn(2+), NAD(+)
  Location: Cytoplasm
  Evidence for the pathway: by sequence model
Step 4 of 7: Shikimate dehydrogenase (NADP(+)), gene aroE (Bsph_3851), UniProt B1HUI4, EC 1.1.1.25
  shikimate + NADP(+) = 3-dehydroshikimate + NADPH + H(+) [RHEA:17737]
  Function: Involved in the biosynthesis of the chorismate, which leads to the biosynthesis of aromatic amino acids. Catalyzes the reversible NADPH linked reduction of 3-dehydroshikimate (DHSA) to yield shikimate (SA).
  Evidence for the pathway: by sequence model
Step 7 of 7: Chorismate synthase, gene aroC (Bsph_1960), UniProt B1HTD1, EC 4.2.3.5
  5-O-(1-carboxyvinyl)-3-phosphoshikimate = chorismate + phosphate [RHEA:21020]
  Cofactors: FMNH2
  Evidence for the pathway: by sequence model
